A KEGG ortholog group

Reactions catalysed:
2,3,2'3'-Tetrakis(3-hydroxytetradecanoyl)-D-glucosaminyl-1,6-beta-D-glucosamine 1,4'-bisphosphate + CMP-3-deoxy-D-manno-octulosonate <=> 3-Deoxy-D-manno-octulosonyl-lipid IV(A) + CMP (R04658)
3-Deoxy-D-manno-octulosonyl-lipid IV(A) + CMP-3-deoxy-D-manno-octulosonate <=> KDO2-lipid IVA + CMP (R05074)
3-Deoxy-D-manno-octulosonyl-lipid IV(A) + CMP-3-deoxy-D-manno-octulosonate <=> Di[3-deoxy-D-manno-octulosonyl]-lipid IV(A) + CMP (R06285)
KDO2-lipid IVA + CMP-3-deoxy-D-manno-octulosonate <=> alpha-Kdo-(2->8)-alpha-Kdo-(2->4)-alpha-Kdo-(2->6)-lipid IVA + CMP (R09763)
Di[3-deoxy-D-manno-octulosonyl]-lipid IV(A) + CMP-3-deoxy-D-manno-octulosonate <=> alpha-Kdo-(2->8)-alpha-Kdo-(2->4)-alpha-Kdo-(2->6)-lipid IVA + CMP (R09764)
alpha-Kdo-(2->8)-alpha-Kdo-(2->4)-alpha-Kdo-(2->6)-lipid IVA + CMP-3-deoxy-D-manno-octulosonate <=> alpha-Kdo-(2->8)-[alpha-Kdo-(2->4)]-alpha-Kdo-(2->4)-alpha-Kdo-(2->6)-lipid IVA + CMP (R09766)

Pathways:
Lipopolysaccharide biosynthesis (map00540)
Metabolic pathways (map01100)

Modules:
KDO2-lipid A biosynthesis, Raetz pathway, LpxL-LpxM type (M00060)
KDO2-lipid A biosynthesis, Raetz pathway, non-LpxL-LpxM type (M00866)

Functional classification:
KEGG Orthology (KO) > Brite Hierarchies > Protein families: metabolism > Lipopolysaccharide biosynthesis proteins
Enzymes > 2. Transferases > 2.4  Glycosyltransferases > 2.4.99  Transferring other glycosyl groups > 2.4.99.12  lipid IVA 3-deoxy-D-manno-octulosonic acid transferase
Enzymes > 2. Transferases > 2.4  Glycosyltransferases > 2.4.99  Transferring other glycosyl groups > 2.4.99.13  (Kdo)-lipid IVA 3-deoxy-D-manno-octulosonic acid transferase
Enzymes > 2. Transferases > 2.4  Glycosyltransferases > 2.4.99  Transferring other glycosyl groups > 2.4.99.14  (Kdo)2-lipid IVA (2-8) 3-deoxy-D-manno-octulosonic acid transferase
Enzymes > 2. Transferases > 2.4  Glycosyltransferases > 2.4.99  Transferring other glycosyl groups > 2.4.99.15  (Kdo)3-lipid IVA (2-4) 3-deoxy-D-manno-octulosonic acid transferase
Lipopolysaccharide biosynthesis proteins > Lipid A
Glycosyltransferase reactions [br08203.html] > Other reactions

The ortholog described above: 3-deoxy-D-manno-octulosonic-acid transferase
KEGG ortholog K02527
Symbol: kdtA, waaA
EC: 2.4.99.12, 2.4.99.13, 2.4.99.14, 2.4.99.15

Genes in model organisms:
Arabidopsis thaliana (thale cress): KDTA
Escherichia coli K-12 MG1655: waaA
Oryza sativa japonica (Japanese rice): 9266107
Pseudomonas aeruginosa PAO1: waaA

Cross-references:
COG: COG1519
GO: 0043842
CAZy: GT30

References:
Brabetz W et al. 3-Deoxy-D-manno-oct-2-ulosonic acid (Kdo) transferase (WaaA) and kdo kinase (KdkA) of Haemophilus influenzae are both required to complement a waaA knockout  mutation of Escherichia coli. J Biol Chem 275:34954-62 (2000) doi:10.1074/jbc.M005204200
Belunis CJ and Raetz CR. Biosynthesis of endotoxins. Purification and catalytic properties of 3-deoxy-D-manno-octulosonic acid transferase from Escherichia coli. J Biol Chem 267:9988-97 (1992) PMID:1577828
